Signed pathway graph from Reactome. Organism: Homo sapiens.

- activated thrombin (factor IIa) activates or gives rise to (+) factor XIa:GPIb:GPIX:GPV complex
- F10 is released or formed from factor X, Ca2+
- factor XI:GPIb:GPIX:GPV complex is a complex of GPIb:GPIX:GPV complex, factor XI
- factor XI:GPIb:GPIX:GPV complex activates or gives rise to (+) factor XIa:GPIb:GPIX:GPV complex
- prolylcarboxypeptidase dimer activates or gives rise to (+) kallikrein:kininogen:C1q binding protein tetramer
- activated kininogen:C1q binding protein tetramer is a complex of kallikrein:kininogen:C1q binding protein tetramer
- KNG1 is released or formed from kallikrein:kininogen:C1q binding protein tetramer
- kininogen:C1q binding protein tetramer is a complex of Zn2+, C1q binding protein tetramer, KNG1
- prekallikrein:kininogen:C1q binding protein tetramer is a complex of UniProt:P03952 KLKB1 subunit 20 638 20-638, kininogen:C1q binding protein tetramer
- prekallikrein:kininogen:C1q binding protein tetramer activates or gives rise to (+) kallikrein:kininogen:C1q binding protein tetramer
- factor XIIa is a complex of KNG1, kallikrein:kininogen:C1q binding protein tetramer, F12
- factor XIIa activates or gives rise to (+) factor XIa:GPIb:GPIX:GPV complex
- factor XIIa:C1Inh is a complex of factor XIIa, SERPING1
- F9 is released or formed from Ca2+, factor XIa:GPIb:GPIX:GPV complex, F9
- factor IXa is a complex of F9
- kallikrein is a complex of kallikrein:kininogen:C1q binding protein tetramer
- kallikrein:alpha2-macroglobulin is a complex of alpha2-macroglobulin, kallikrein
- kallikrein:C1Inh is a complex of kallikrein, SERPING1
- factor VIII:von Willebrand factor multimer is a complex of von Willibrand factor multimer, factor VIII
- F8 is released or formed from activated thrombin (factor IIa), factor VIII:von Willebrand factor multimer
- von Willibrand factor multimer is a complex of factor VIII:von Willebrand factor multimer
- factor VIIIa is a complex of factor VIII:von Willebrand factor multimer
- factor VIIIa:factor IXa is a complex of Ca2+, factor IXa, factor VIIIa
- factor Xa is a complex of factor VIIIa:factor IXa, factor X, Ca2+

Genes (7): F10, F12, F8, F9, KLKB1, KNG1, SERPING1

Pathway: Intrinsic Pathway